thio-molybdenum cofactor biosynthesis (MetaCyc pathway)

2 reactions in ModelSEED biochemistry, ordered through shared intermediates.

1. 2 H+ + L-Cysteine + Molybdoenzyme molybdenum cofactor => H2O + L-Alanine + MoOS(OH)Dtpp-mP
  HMCS, rxn24844; EC 2.8.1.9
2. L-Cysteine + Molybdoenzyme molybdenum cofactor + Donor-H2 <=> H2O + L-Alanine + Acceptor + MoOS(OH)Dtpp-mP
  unnamed reaction, rxn48568; EC 2.8.1.9

Classes: Cofactor, Prosthetic Group, Electron Carrier, and Vitamin Biosynthesis